Pathway figure: Regulating pathways of ferroptosis
Paper: Role of ferroptosis on tumor progression and immunotherapy. Deting Gong, et al. Cell Death Discov. 2022;8:427. PMC9605952, F1
Automatic matches of the figure's words to Homo sapiens gene names (unchecked): MYCN, BAP1, STEAP3, ALOX15, SAT1, SLC7A11, ASAH2, SOX2, DAZAP1, RBMS1, SLC3A2, GPX4, KEAP1, KAT5, SRC, CTNNB1, FZD7, LCN2, KLF2
Automatic matches of the figure's words to Mus musculus gene names (unchecked): Mycn, Bap1, Steap3, Alox15, Sat1, Slc7a11, Asah2, Sox2, Dazap1, Rbms1, Slc3a2, Gpx4, Keap1, Kat5, Src, Ctnnb1, Fzd7, Lcn2, Klf2

Caption: TFR1 triggers iron uptake, which is regulated by MYCN and YAP pathways. Accumulation of iron facilitates lipid peroxidation and ferroptosis. In contrast, SLC7A11/GPX4 axis prevents ferroptosis by antioxidant role. SLC7A11 or GPX4 expressions are regulated by multiple regulators including NRF2, SOX2, TAZ, EST1, and SREBP-1a etc. Moreover, SLC7A11 mediates cystine uptake, subsequently, activates Rag-mTORC1-4EBP pathway-induced GPX4 protein synthesis. Ferroptosis resistance is blocked by some mediators such as p53, KLF2 etc. In addition to GPX4, FSP1 is a ferroptosis inhibitor by inhibiting lipid ROS accumulation, which is reversed by KEAP1/NRF2 signaling pathway.
